Caption: The syndecan-syntenin-ALIX pathway in intercellular exosomal communication. (A) Exosomes are mediators of intercellular communication between tumor and host cells including fibroblasts, endothelial cells, blood vessels and immune cells, to either favor or suppress the tumorigenic process depending on the cancer setting. Both host and tumor cells secrete and uptake exosomes and this multidirectionality seems to be regulated in part by the syndecan-syntenin pathway as detailed in (B). Syntenin binds to the cytosolic tail of syndecans, which are internalized in sorting endosomes along with their intact heparan sulfate (HS) chains. Endosomal heparanase (Hep) processes the HS chains to allow the clustering of syndecans for recruitment by syntenin to the ALIX/ESCRT machinery. Exosomal syndecans consist mainly of cleaved forms, i.e. C-terminal fragments of these molecules. Along with ARF6 and phospholipaseD2 (PLD2), they trigger the formation of multi-vesicular bodies, containing several endosomes, later released as exosomes. On the target cell, syntenin is also involved in maintaining a pool of HSPGs at the cell membrane, by stimulating their recycling, in their intact full form, via its direct interaction with phosphatidylinositol 4,5 bisphosphate (PIP2), depending on ARF6-phosphatidylinositol 4-phosphate 5-kinase (PIPk) activation. HSPGs presence is essential for efficient exosome internalization and function.
Paper: Syntenin: Key player in cancer exosome biogenesis and uptake?. Joanna Fares, et al. Cell Adh Migr. 2017;11(2):124-126. PMC5351732, F1
Pathway figure: The syndecan-syntenin-ALIX pathway in intercellular exosomal communication
